Pathway figure: Gene selection in the TGFß signaling pathway
Paper: Association of TGFBR2 Polymorphism with Risk of Sudden Cardiac Arrest in Patients with Coronary Artery Disease. Zian H Tseng, et al. Heart Rhythm. ;6(12):1745-1750. PMC2789271, F1
Automatic matches of the figure's words to Homo sapiens gene names (unchecked): TGFB1, TGFB2, TGFB3, TGFBR3, TGFBR1, TGFBR2, SMAD4, SMAD2, SMAD3, SMAD5, SMAD1, SMAD7, SMAD6, TF

Caption: Gene selection in the TGFß signaling pathway. Schematic representation of genes examined in the TGFß signaling pathway. The SMAD mediators can be divided into two main intracellular pathways: SMAD2/3 or SMAD1/5. Members of the TGFß family (TGFB1/2/3) bind TGFBR2, Type 2 receptor, a specific serine/threonine receptor kinase which catalyzes the phosphorylation of Type 1 receptor, TGFBR1, activating the protein. TGFß Type 3 receptor, TGFBR3, may enhance the binding of TGFß ligands to TGFBR2 by binding TGFβ and presenting it to TGFBR2. Activated type I receptors phosphorylate specific receptor regulated R-SMADs, the intracellular effectors of TGFß signaling, either SMAD2/3 or SMAD 1/5. Activated R-SMADs form heteromeric complexes with SMAD4 that translocate to the nucleus, where they regulate the expression of target genes in conjunction with transcription factors. Inhibitory SMADs, SMAD6 and SMAD7, antagonize TGFß signaling by inhibiting activation of R-SMADs. We examined twelve genes (TGFB2, TGFB3, TGFBR1, TGFBR2, TGFBR3, SMAD1, SMAD2, SMAD3, SMAD4, SMAD5, SMAD6, SAMD7) in the TGFß signaling pathway to examine for association with risk of SCA. TGFB1 was not included since the only variant on the platform did not meet our criteria for a common variant (allele frequency of <0.05) and thus was not analyzed.
